Reaction: L-homocysteine + L-cysteine = hydrogen sulfide + H(+) + L,L-cystathionine
Mass and charge balanced.
Compounds:
- L-homocysteine (MNXM123; chebi:58199), C4H9NO2S, charge 0, SMILES [NH3+][C@@H](CCS)C(=O)[O-]
- L-cysteine (MNXM738068; chebi:35235), C3H7NO2S, charge 0, SMILES [NH3+][C@@H](CS)C(=O)[O-]
- hydrogen sulfide (MNXM1366460; chebi:29919), HS, charge -1, SMILES [H][S-]
- H(+) (MNXM1; mnx:PROTON), H, charge 1, SMILES [H+]
- L,L-cystathionine (MNXM319; chebi:58161), C7H14N2O4S, charge 0, SMILES [NH3+][C@@H](CCSC[C@H]([NH3+])C(=O)[O-])C(=O)[O-]

The same reaction in each source database:
- MetaCyc: L-cysteine + L-homocysteine <=> L-cystathionine + hydrogen sulfide
- SABIO-RK: L-Cysteine + L-Homocysteine = Hydrogen sulfide + L-Cystathionine
- VMH: L-homocysteine + L-cysteine => Hydrogen sulfide + L-cystathionine

Names: cystathionine beta-synthase; cystathionine gamma-lyase
EC numbers: 4.2.1.22 (cystathionine beta-synthase); 4.4.1.1 (cystathionine gamma-lyase)
Source identifiers: MetaCyc RXN66-562, SABIO-RK 7280, VMH CYSTS_H2S
MetaNetX MNXR123793
